Cts8 (MGI:MGI:1860275)
Organism: Mus musculus
Type: Gene Ontology causal activity model

Annotated activities:
- Cts8 acts causally upstream of or within protein catabolic process (occurs in cardiovascular system) [mutant phenotype: PMID 18776147]
- Cts8 acts causally upstream of or within protein catabolic process (occurs in spiral artery) [mutant phenotype: PMID 18776147]
- Cts8 acts causally upstream of or within blood vessel remodeling [mutant phenotype: PMID 18776147]
- Cts8 acts causally upstream of or within proteolysis [sequence alignment: PMID 10885754]
- Cts8 acts causally upstream of or within trophoblast giant cell differentiation (results in acquisition of features of trophoblast giant cell) [mutant phenotype: PMID 18776147]
- Cts8 acts causally upstream of or within trophoblast giant cell differentiation (occurs in extraembryonic component) [mutant phenotype: PMID 18776147]
- Cts8 has peptidase activity [sequence alignment: PMID 10885754]
Other statements:
- Cts8 (located in extracellular region (part of trophoblast giant cell)) [direct assay: PMID 18776147]